Pias1: innate immunity interactions
Curated in InnateDB. Organism: Mus musculus.

GLI3 interacts with Pias1 (physical association). two hybrid, PMID 14611647
Lgals3 interacts with Pias1 (physical association). two hybrid, PMID 14611647
Pias1 interacts with GLI1 (physical association). two hybrid, PMID 14611647
Pias1 interacts with Hnrnpa1 (physical association). two hybrid, PMID 14611647
Pias1 interacts with Ncoa3 (physical association). two hybrid, PMID 14611647
Pias1 interacts with Smap2 (physical association). two hybrid, PMID 18413247
Pias1 interacts with Sufu (physical association). two hybrid, PMID 14611647
STAT1 physically interacts with Pias1 (physical interaction). anti tag coimmunoprecipitation, fibroblast, kidney, PMID 17897103
Sap18 interacts with Pias1 (physical association). two hybrid, PMID 14611647
Setdb1 interacts with Pias1 (physical association). two hybrid, PMID 14611647
Zfp219 interacts with Pias1 (physical association). two hybrid, PMID 14611647